Organism: Burkholderia
Source: RegPrecise 3
Regulator type: Transcription factor
Regulation mode: repressor (activator)
Genomes: Burkholderia mallei ATCC 23344 (5 genes); Burkholderia xenovorans LB400 (5 genes); Burkholderia vietnamiensis G4 (5 genes); Burkholderia pseudomallei K96243 (5 genes); Burkholderia cepacia AMMD (5 genes); Burkholderia phymatum STM815 (5 genes); Burkholderia sp. 383 (5 genes); Burkholderia glumae BGR1 (5 genes)
Most common sites: TTATGCAATTCCGTTTCCTAT, ATATGCGCTTATGATTCATAT, ATAGGAAACGGAATTGCATAA, TTATGCACTCCGATTTCCTAT, ATAGGAAATCGGAGTGCATAA, ATATGAATCATAAGCGCATAT

Regulated gene orthologs, most conserved first:
- fdsG (NAD-dependent formate dehydrogenase (EC 1.2.1.2), gamma subunit): 8 of 8 genomes (BMA0448, Bxe_A0966, Bcep1808_0954, BPSL2528, Bamb_0897, Bphy_0729, Bcep18194_A4146, bglu_1g08600)
- fdsB (NAD-dependent formate dehydrogenase (EC 1.2.1.2), beta subunit): 8 of 8 genomes (BMA0449, Bxe_A0965, Bcep1808_0953, BPSL2529, Bamb_0896, Bphy_0728, Bcep18194_A4145, bglu_1g08590)
- fdsA (NAD-dependent formate dehydrogenase (EC 1.2.1.2), alpha subunit): 8 of 8 genomes (BMA0450, Bxe_A0964, Bcep1808_0952, BPSL2530, Bamb_0895, Bphy_0727, Bcep18194_A4144, bglu_1g08580)
- fdsD (NAD-dependent formate dehydrogenase (EC 1.2.1.2), delta subunit): 8 of 8 genomes (BMA0451, Bxe_A0963, Bcep1808_0951, BPSL2531, Bamb_0894, Bphy_0726, Bcep18194_A4143, bglu_1g08570)
- fdsR (Formate dehydrogenase transcriptional regulator FdsR, ModE family): 8 of 8 genomes (BMA0446, Bxe_A0967, Bcep1808_0955, BPSL2527, Bamb_0898, Bphy_0730, Bcep18194_A4147, bglu_1g08610)

Regulog: FdsR - Burkholderia
Biological process: Formate oxydation
Effector: Formate
Regulator family: ModE
